Inositol phosphate metabolism

Organism: Homo sapiens
Source: Reactome R-HSA-1483249; GO: inositol phosphate metabolic process (GO:0043647)

Part of: Metabolism
Child pathways:
- IPs transport between ER lumen and cytosol
- Synthesis of pyrophosphates in the cytosol
- IPs transport between ER lumen and nucleus
- IPs transport between nucleus and cytosol
- IP6 and IP7 transport between cytosol and nucleus
- Synthesis of IP2, IP, and Ins in the cytosol
- IPs transport between cytosol and ER lumen
- IPs transport between nucleus and ER lumen
- IP3 and IP4 transport between cytosol and nucleus
- Synthesis of IPs in the ER lumen
- Synthesis of IP3 and IP4 in the cytosol
- Synthesis of IPs in the nucleus

Inositol phosphates (IPs) are molecules involves in signalling processes in eukaryotes. myo-Inositol consists of a six-carbon cyclic alcohol with an axial 2-hydroxy and five equatorial hydroxyls. Mono-, di-, and triphosphorylation of the inositol ring generates a wide variety of stereochemically distinct signalling entities. Inositol 1,4,5-trisphosphate (I(1,4,5)P3), is formed when the phosphoinositide phosphatidylinositol 4,5-bisphosphate (PI(4,5)P2) is hydrolysed by a phospholipase C isozyme. An array of inositol trisphosphate (IP3) and tetrakisphosphate (IP4) molecules are synthesised by the action of various kinases and phosphatases in the cytosol. These species then transport between the cytosol and the nucleus where they are acted on by inositol polyphosphate multikinase (IPMK), inositol-pentakisphosphate 2-kinase (IPPK), inositol hexakisphosphate kinase 1 (IP6K1) and 2 (IP6K2), to produce IP5, IP6, IP7, and IP8 molecules. Some of these nuclear produced IPs transport back to the cytosol where they are converted to an even wider variety of IPs, by kinases and phosphatases, including the di- and triphospho inositol phosphates aka pyrophosphates (Irvine & Schell 2001, Bunney & Katan 2010, Alcazar-Romain & Wente 2008, York 2006, Monserrate and York 2010).
Evidence (PubMed): 11331907, 17943301, 16781889, 20359876, 20414202

Genes (sub-pathways included) (78): AAAS, CALM1, IMPA1, IMPA2, INPP1, INPP4A, INPP4B, INPP5A, INPP5B, INPP5D, INPP5J, INPPL1, IP6K1, IP6K2, IP6K3, IPMK, IPPK, ISYNA1, ITPK1, ITPKA, ITPKB, ITPKC, MINPP1, MIOX, MTMR7, MTMR9, NDC1, NUDT10, NUDT11, NUDT3, NUDT4, NUP107, NUP133, NUP153, NUP155, NUP160, NUP188, NUP205, NUP210, NUP214, NUP35, NUP37, NUP42, NUP43, NUP50, NUP54, NUP58, NUP62, NUP85, NUP88, NUP93, NUP98, OCRL, PLCB1, PLCB2, PLCB3, PLCB4, PLCD1, PLCD3, PLCD4, PLCE1, PLCG1, PLCG2, PLCH1, PLCH2, PLCZ1, PLD4, POM121, POM121C, PPIP5K1, PPIP5K2, PTEN, RAE1, RANBP2, SEC13, SEH1L, SYNJ1, TPR